Maturation of nucleoprotein

Organism: Homo sapiens
Source: Reactome R-HSA-9694631; GO: viral protein processing (GO:0019082)

Part of: Translation of Structural Proteins

This COVID-19 pathway has been created by a combination of computational inference from SARS-CoV-1 data (https://reactome.org/documentation/inferred-events) and manual curation, as described in the summation for the overall SARS-CoV-2 infection pathway.
Nucleoprotein, the most abundant viral protein expressed during infection, is found in the host cell cytosol, the nucleus and plasma membrane. After phosphorylation and sumoylation it di-/tetramerizes and is moved to the Golgi, the virion budding site (Li et al, 2005; Surjit et al, 2005).
PMID: 15848177, 16103198

Steps, following the curated links (steps without a link are placed after those that make their inputs):

Step 1. Unphosphorylated nucleoprotein translocates to the plasma membrane
This COVID-19 event has been created by a combination of computational inference (see https://reactome.org/documentation/inferred-events) from SARS-CoV-1 data and manual curation, as described in the summation for the overall SARS-CoV-2 infection pathway.
Significant amounts of the unphosphorylated N protein are associated with the cell membrane (Surjit et al, 2005)
N(2-422) [cytosol] -> N(2-422) [plasma membrane]
PMID: 16103198
Follows, from another pathway: mRNA9a is translated to Nucleoprotein (in Translation of Structural Proteins)

Step 2. SRPK1/2 phosphorylates nucleoprotein
Full phosphorylation of SARS-CoV-2 nucleoprotein (N) depends on priming phosphorylations on at least two sites by SRPK1/2 protein kinases (Heaton et al, 2020; Carlson et al, 2020). Both kinases are monomers that need a magnesium cofactor to work, and are activated through phosphorylation by CK2 kinase (Daub et al, 2002).
N(2-422) + 2 ATP -> 2 ADP + p-S188,206-N + 2 H+
Location: cytosol
Enzyme or catalyst: SRPK1/2, protein serine kinase activity (EC 2.7.11.1)
Where:
  p-S188,206-N: with O-phospho-L-serine at 188, O-phospho-L-serine at 206
  SRPK1/2 = any of SRPK1:Mg2+, SRPK2:Mg2+
  SRPK1:Mg2+ = complex of Mg2+, SRPK1 {O-phospho-L-serine at 51, O-phospho-L-serine at 555}
  SRPK2:Mg2+ = complex of SRPK2 {O-phospho-L-serine at 52, O-phospho-L-serine at 588}, Mg2+
PMID: 32817937, 32637943, 12134018, 33248025
Follows, from another pathway: mRNA9 is translated to Nucleoprotein (in Translation of Structural Proteins); mRNA9a is translated to Nucleoprotein (in Translation of Structural Proteins)
Next: step 3

Step 3. Phosphorylation of nucleoprotein
Phosphorylation of SARS-Cov-2 nucleocapsid is catalyzed by glycogen synthase kinase 3 (GSK3) and several other host cell kinases. Phosphorylated N forms a liquid-like compartment, possibly suited for viral genome processing (Carlson et al, 2020). GSK3 phosphorylations depend on priming phosphorylations on at least two sites by SRPK1/2 protein kinases (Heaton et al, 2020).
Three proteomics papers show varying sites for phosphorylations on N that can be explained by specific phosphorylation catalyzed by GSK3 when primed by phosphorylations on S188 and S206. The sites S176, S180, S184, S194, T198 and S202 are supported by at least two of the three papers (Bouhaddou et al, 2020; Davidson et al, 2020; Klann et al, 2020). Another analysis found S176 phosphorylated in about half of the cases (Supekar et al, 2021)..
p-S188,206-N + 6 ATP -> p-8S-N + 6 ADP + 6 H+
Location: cytosol
Enzyme or catalyst: GSK3, protein serine/threonine kinase activity (EC 2.7.11.-)
Inhibitors (-): GSK3B:GSKi
Where:
  p-8S-N: with O-phospho-L-serine at 188, O-phospho-L-serine at 206, O-phospho-L-serine at 176, O-phospho-L-serine at 180, O-phospho-L-serine at 184, O-phospho-L-serine at 194, O-phospho-L-threonine at 198, O-phospho-L-serine at 202
  GSK3 = any of GSK3A, GSK3B
  GSK3B:GSKi = complex of GSK3B, GSKi
  GSKi = any of Li+, kenpaullone, AZD1080, AZD2858, CHIR-98014, CHIR-99021, GSK-3 inhibitor XIII, GSK-3beta inhibitor I, GSK-3beta inhibitor II, GSK-3beta inhibitor VIII, IM-12, LY2090314, SB 216763, SB-415286, TWS119, alsterpaullone 2-cyanoethyl, alsterpaullone, azakenpaullone, indirubin-3'-monoxime, isogranulatimide
  Li+ = Li+ [Guide to Pharmacology:5212]
  kenpaullone = kenpaullone [Guide to Pharmacology:6000]
  AZD1080 = AZD1080 [Guide to Pharmacology:7819]
  AZD2858 = AZD2858 [Guide to Pharmacology:8478]
  CHIR-98014 = CHIR-98014 [Guide to Pharmacology:8016]
  CHIR-99021 = laduviglusib [Guide to Pharmacology:8014]
  GSK-3 inhibitor XIII = GSK-3 inhibitor XIII [Guide to Pharmacology:5976]
  GSK-3beta inhibitor I = GSK-3beta inhibitor I [Guide to Pharmacology:5977]
  GSK-3beta inhibitor II = GSK-3beta inhibitor II [Guide to Pharmacology:5978]
  GSK-3beta inhibitor VIII = GSK-3beta inhibitor VIII [Guide to Pharmacology:5979]
  IM-12 = IM-12 [Guide to Pharmacology:8017]
  LY2090314 = LY2090314 [Guide to Pharmacology:7958]
  SB 216763 = SB 216763 [Guide to Pharmacology:8015]
  SB-415286 = SB-415286 [Guide to Pharmacology:8019]
  TWS119 = TWS119 [Guide to Pharmacology:5980]
  alsterpaullone 2-cyanoethyl = alsterpaullone 2-cyanoethyl [Guide to Pharmacology:5926]
  alsterpaullone = alsterpaullone [Guide to Pharmacology:5925]
  azakenpaullone = 1-azakenpaullone [Guide to Pharmacology:8018]
  indirubin-3'-monoxime = indirubin-3'-monoxime [Guide to Pharmacology:5989]
  isogranulatimide = isogranulatimide [Guide to Pharmacology:5991]
PMID: 32723359, 33997890, 32877642, 32817937, 32637943, 32645325
Next: step 4

Step 4. Phosphorylation of nucleoprotein
SARS-Cov-2 nucleoprotein is phosphorylated by several host cell kinases. It is probable that phosphorylations by SRPK and GSK3 are priming further phosphorylations by other kinases. Modelled CSNK1A1 phosphorylation sites at S201 and T205 (Heaton et al, 2020) were confirmed experimentally by three proteomics papers (Bouhaddou et al, 2020; Davidson et al, 2020; Klann et al, 2020).
p-8S-N + 2 ATP -> p-8S,2T-N + 2 ADP + 2 H+
Location: cytosol
Enzyme or catalyst: CSNK1A1, protein serine/threonine kinase activity (EC 2.7.11.-)
Where:
  p-8S,2T-N: with O-phospho-L-serine at 188, O-phospho-L-serine at 206, O-phospho-L-serine at 176, O-phospho-L-serine at 180, O-phospho-L-serine at 184, O-phospho-L-serine at 194, O-phospho-L-threonine at 198, O-phospho-L-serine at 202, O-phospho-L-serine at 201, O-phospho-L-threonine at 205
PMID: 32723359, 32877642, 32817937, 32645325
Next: step 5, step 6

Step 5. Phosphorylation of nucleoprotein
Most of SARS-Cov-2 nucleocapsid phosphorylations in its S/R-rrich region are shown or proposed to be catalyzed by the host cell kinases SRPK1/2, GSK3, and CSNK1A1. However, the phosphorylation sites at S23, S79, and S183 were confirmed experimentally by three proteomics papers but the responsible kinase is unknown (Bouhaddou et al, 2020; Davidson et al, 2020; Klann et al, 2020).
p-8S,2T-N + 3 ATP -> 3 ADP + p-11S,2T-N + 3 H+
Location: cytosol
Enzyme or catalyst: unknown kinase, protein serine/threonine kinase activity (EC 2.7.11.-)
Where:
  p-11S,2T-N: with O-phospho-L-serine at 188, O-phospho-L-serine at 206, O-phospho-L-serine at 176, O-phospho-L-serine at 180, O-phospho-L-serine at 184, O-phospho-L-serine at 194, O-phospho-L-threonine at 198, O-phospho-L-serine at 202, O-phospho-L-serine at 201, O-phospho-L-threonine at 205, O-phospho-L-serine at 23, O-phospho-L-serine at 79, O-phospho-L-serine at 183
PMID: 32723359, 32877642, 32817937, 32645325
Next: step 6

Step 6. Nucleoprotein is methylated by PRMT1
Protein arginine methyltransferase 1 (PRMT1) methylates SARS-CoV-2 nucleoprotein on two arginines (R95 and R177). This modification is required for its RNA binding capacity, since treatment with a type I PRMT inhibitor (MS023) or substitution of R95K or R177K inhibited interaction with the 5’-UTR of the SARS-CoV-2 genomic RNA. Pre-treatment of VeroE6 cells with MS023 significantly reduced SARS-CoV-2 replication (Cai et al, 2021).
2 S-adenosyl-L-methionine + p-11S,2T-N -> p-11S,2T-metR95,177-N + 2 S-adenosyl-L-homocysteine + 2 H+
Location: cytosol
Enzyme or catalyst: PRMT1, protein-arginine omega-N asymmetric methyltransferase activity (EC 2.1.1.319)
Inhibitors (-): PRMT1:type I PRMT inhibitors
Where:
  S-adenosyl-L-methionine = S-adenosyl-L-methionine zwitterion
  p-11S,2T-metR95,177-N: with O-phospho-L-serine at 188, O-phospho-L-serine at 206, O-phospho-L-serine at 176, O-phospho-L-serine at 180, O-phospho-L-serine at 184, O-phospho-L-serine at 194, O-phospho-L-threonine at 198, O-phospho-L-serine at 202, O-phospho-L-serine at 201, O-phospho-L-threonine at 205, O-phospho-L-serine at 23, O-phospho-L-serine at 79, O-phospho-L-serine at 183, omega-N-methyl-L-arginine at 95, omega-N-methyl-L-arginine at 177
  S-adenosyl-L-homocysteine = S-adenosyl-L-homocysteine zwitterion
  PRMT1:type I PRMT inhibitors = complex of PRMT1, Type I PRMT inhibitors
  Type I PRMT inhibitors = any of MS023
  MS023 = MS023 [Guide to Pharmacology:8955]
PMID: 34029587
Next: step 7

Step 7. Nucleoprotein is ADP-ribosylated
This COVID-19 event has been created by a combination of computational inference (see https://reactome.org/documentation/inferred-events) from SARS-CoV-1 data and manual curation, as described in the summation for the overall SARS-CoV-2 infection pathway.
Nucleoprotein (N) is ADP-ribosylated. The modification is maintained both in the cell and in virions (Grunewald et al, 2018). Members of the protein mono-ADP-ribosyltransferase (PARP) enzyme family are thought to catalyze this reaction (Fehr et al. 2020)
p-11S,2T-metR95,177-N + NAD -> NAM + H+ + ADPr-p-11S,2T-metR95,177-N
Location: cytosol
Enzyme or catalyst: PARPs, NAD+ poly-ADP-ribosyltransferase activity (EC 2.4.2.30)
Where:
  NAM = nicotinamide
  ADPr-p-11S,2T-metR95,177-N: with adenosine diphosphoribosyl (ADP-ribosyl) modified residue, O-phospho-L-serine at 188, O-phospho-L-serine at 206, O-phospho-L-serine at 176, O-phospho-L-serine at 180, O-phospho-L-serine at 184, O-phospho-L-serine at 194, O-phospho-L-threonine at 198, O-phospho-L-serine at 202, O-phospho-L-serine at 201, O-phospho-L-threonine at 205, O-phospho-L-serine at 23, O-phospho-L-serine at 79, O-phospho-L-serine at 183, omega-N-methyl-L-arginine at 95, omega-N-methyl-L-arginine at 177
  PARPs = any of PARP16, PARP10, PARP9, PARP14, PARP4, PARP6, PARP8
PMID: 29199039, 32029454
Next: step 8

Step 8. Nucleoprotein is SUMOylated
This COVID-19 event has been created by a combination of computational inference (see https://reactome.org/documentation/inferred-events) from SARS-CoV-1 data and manual curation, as described in the summation for the overall SARS-CoV-2 infection pathway.
N protein is sumoylated at a lysine residue. Abolition of sumoylation of nucleoprotein significantly decreases homo-oligomerisation of the protein (Li et al, 2005)
SUMO1:C93-UBE2I + ADPr-p-11S,2T-metR95,177-N -> UBE2I + SUMO1-K62-ADPr-p-11S,2T-metR95,177-N {sumoylated lysine at 61, adenosine diphosphoribosyl (ADP-ribosyl) modified residue, O-phospho-L-serine at 188, O-phospho-L-serine at 206, O-phospho-L-serine at 176, O-phospho-L-serine at 180, O-phospho-L-serine at 184, O-phospho-L-serine at 194, O-phospho-L-threonine at 198, O-phospho-L-serine at 202, O-phospho-L-serine at 201, O-phospho-L-threonine at 205, O-phospho-L-serine at 23, O-phospho-L-serine at 79, O-phospho-L-serine at 183, omega-N-methyl-L-arginine at 95, omega-N-methyl-L-arginine at 177}
Location: cytosol
Where:
  SUMO1:C93-UBE2I = complex of UBE2I-G97-SUMO1, SUMO1-C93-UBE2I
  UBE2I-G97-SUMO1: with S-(glycyl)-L-cysteine (Cys-Gly) at 97
  SUMO1-C93-UBE2I: with S-(glycyl)-L-cysteine (Cys-Gly) at 93
PMID: 15848177
Next: step 9

Step 9. Dimerisation of nucleoprotein
Nucleoprotein of SARS-Cov-2 forms stable dimers in solution that partly oligomerize further. The predominant form interacting with RNA is the dimer, with tetramer and higher oligomers appearing temporarily (Wu et al, 2021; Zhao et al, 2021; Slavin et al, 2021; Ye et al, 2020).
2 SUMO1-K62-ADPr-p-11S,2T-metR95,177-N {sumoylated lysine at 61, adenosine diphosphoribosyl (ADP-ribosyl) modified residue, O-phospho-L-serine at 188, O-phospho-L-serine at 206, O-phospho-L-serine at 176, O-phospho-L-serine at 180, O-phospho-L-serine at 184, O-phospho-L-serine at 194, O-phospho-L-threonine at 198, O-phospho-L-serine at 202, O-phospho-L-serine at 201, O-phospho-L-threonine at 205, O-phospho-L-serine at 23, O-phospho-L-serine at 79, O-phospho-L-serine at 183, omega-N-methyl-L-arginine at 95, omega-N-methyl-L-arginine at 177} -> N dimer
Location: cytosol
Where:
  N dimer = complex of 2 SUMO1-K62-ADPr-p-11S,2T-metR95,177-N {sumoylated lysine at 61, adenosine diphosphoribosyl (ADP-ribosyl) modified residue, O-phospho-L-serine at 188, O-phospho-L-serine at 206, O-phospho-L-serine at 176, O-phospho-L-serine at 180, O-phospho-L-serine at 184, O-phospho-L-serine at 194, O-phospho-L-threonine at 198, O-phospho-L-serine at 202, O-phospho-L-serine at 201, O-phospho-L-threonine at 205, O-phospho-L-serine at 23, O-phospho-L-serine at 79, O-phospho-L-serine at 183, omega-N-methyl-L-arginine at 95, omega-N-methyl-L-arginine at 177}
PMID: 33594360, 34095780, 34373319, 32637943, 32654247, 33794152
Next: step 11, step 12, step 10
Leads on, in another pathway, to: SARS-CoV-2 N protein binds STAT1, STAT2 (in SARS-CoV-2 activates/modulates innate and adaptive immune responses); N:CHUK:IKBKB:IKBKG (in SARS-CoV-2 activates/modulates innate and adaptive immune responses); N binds to heme (in SARS-CoV-2 targets host intracellular signalling and regulatory pathways); SARS-CoV-2 N binds NLRP3 (in SARS-CoV-2 activates/modulates innate and adaptive immune responses); SARS-CoV-2 N binds TAK1 (in SARS-CoV-2 activates/modulates innate and adaptive immune responses); SARS-CoV-2 N binds to TRIM25 (in SARS-CoV-2 activates/modulates innate and adaptive immune responses); Synthesis of SARS-CoV-2 minus strand subgenomic mRNAs by template switching (in Transcription of SARS-CoV-2 sgRNAs); SARS-CoV-2 N binds to G3BP1,G3BP2 (in SARS-CoV-2 activates/modulates innate and adaptive immune responses); SARS-CoV-2 N binds DDX58 (in SARS-CoV-2 activates/modulates innate and adaptive immune responses); SARS-CoV-2 N binds MAVS (in SARS-CoV-2 activates/modulates innate and adaptive immune responses); CREBBP acetylates SARS-CoV-2 N at K375 (in SARS-CoV-2 activates/modulates innate and adaptive immune responses); SARS-CoV-2 N binds to 14-3-3 proteins (in SARS-CoV-2 targets host intracellular signalling and regulatory pathways)

Step 10. Nucleoprotein translocates to the plasma membrane
This COVID-19 event has been created by a combination of computational inference (see https://reactome.org/documentation/inferred-events) from SARS-CoV-1 data and manual curation, as described in the summation for the overall SARS-CoV-2 infection pathway.
Some phosphorylated N is found to associate with the cell membrane (Surjit et al, 2005).
N dimer [cytosol] -> N dimer [plasma membrane]
PMID: 16103198

Step 11. Nucleoprotein translocates to the ERGIC outer membrane
This COVID-19 event has been created by a combination of computational inference (see https://reactome.org/documentation/inferred-events) from SARS-CoV-1 data and manual curation, as described in the summation for the overall SARS-CoV-2 infection pathway.
As early as 3 hours post-infection, cytoplasmic accumulations of N are formed in infected cells, they colocalize with viral RNA. From 5 hours post-infection on, N can be detected in the Golgi, the budding site (Stertz et al, 2007)
N dimer [cytosol] -> N dimer [endoplasmic reticulum-Golgi intermediate compartment membrane]
PMID: 17210170
Leads on, in another pathway, to: SUMO-p-N protein dimer binds genomic RNA (in Virion Assembly and Release); Encapsidation of SARS coronavirus genomic RNA (in Virion Assembly and Release)

Step 12. Nucleoprotein translocates to the nucleolus
This COVID-19 event has been created by a combination of computational inference (see https://reactome.org/documentation/inferred-events) from SARS-CoV-1 data and manual curation, as described in the summation for the overall SARS-CoV-2 infection pathway.
A certain part of the nucleoprotein can be found in the nucleolus. This localisation seems to depend on the protein's sumoylation (Li et al, 2005)
N dimer [cytosol] -> N dimer [nucleolus]
PMID: 15848177

Step 13. PRMT1 binds type I PRMT inhibitors
Type I protein arginine methyltransferases (PRMTs) catalyze mono- and asymmetric dimethylation of arginine residues. In humans there are five enzymes of this type: PRMT1, PRMT3, PRMT4, PRMT6, and PRMT8. MS023 is a selective inhibitor of type I PRMTs. It inhibits PRMT1 with an IC50 of 30 +- 9 nM (Eram et al, 2015).
PRMT1 + Type I PRMT inhibitors -> PRMT1:type I PRMT inhibitors
Location: cytosol
PMID: 26598975

Step 14. GSK3B binds GSKi
Many GSK-3β inhibitors (GSKi) have been identified. They are known to induce apoptosis in leukemia and pancreatic cancer cells, and can destabilize p53, which may promote cellular death in response to DNA damaging agents (Wang et al, 2008; Beurel et al, 2009). Administration of GSKi inhibited cochlear destruction in cisplatin-injected mice (Park et al, 2009).
Lithium is a selective ATP competitive inhibitor of GSK-3 (Ryves and Harwood, 2001). Lithium carbonate is used with bipolar disorder patients (Moore et al, 2009). In a retrospective study of 162,118 COVID-19 patients from several U.S. health systems 7% of patients taking lithium developed COVID-19 compared with 15% among the general population (Liu et al, 2021). LY2090314 has been in clinical trials for metastatic pancreatic cancer and acute leukemia ([NCT01632306], [NCT01287520], [NCT01214603]). Clinical trials of GSKi for Alzheimer's disease were unsuccessful.
The use of GSKi remains controversial because of their possibly oncogenic properties. Evaluation of GSKi in clinical trials has been hampered by the fear that inhibition of GSK-3 may stimulate or aid in malignant transformation as GSK-3 can phosphorylate pro-oncogenic factors such as beta-catenin, c-Jun and c-Myc which targets them for degradation (Patel & Woodgett, 2008). However, no studies have been reported suggesting that treatment of mice with GSKi resulted in an increase in cancer incidence. In fact, many patients with bipolar disorder have been treated with lithium for prolonged periods of time, with no evidence that these patients have increased incidences of cancer (McCubrey et al, 2014).
The GSKi kenpaullone and lithium chloride were found to reduce viral Nucleoprotein phosphorylation in the severe acute respiratory syndrome CoV-infected VeroE6 cells and decrease the viral titer and cytopathic symptoms. Effects of GSK-3 inhibition were reproduced in another coronavirus, the neurotropic JHM strain of mouse hepatitis virus (Wu et al, 2009).
GSK3B + GSKi -> GSK3B:GSKi
Location: cytosol
PMID: 19106108, 34593624, 18806775, 19666099, 11162580, 24931005, 18938143, 19389332, 18977324

Members (15): CSNK1A1, GSK3A, GSK3B, PARP10, PARP14, PARP16, PARP4, PARP6, PARP8, PARP9, PRMT1, SRPK1, SRPK2, SUMO1, UBE2I
Severe acute respiratory syndrome coronavirus 2 genes: N